Protein unc-80 homolog (gene UNC80, UniProt Q8N2C7, HMDBP13986)

Organism: Homo sapiens
Specific function: Component of the NALCN sodium channel complex, required for channel regulation. This complex is a cation channel activated by neuropeptides substance P, neurotensin, and extracellular calcium that regulates neuronal excitability by controlling the sizes of NALCN-dependent sodium-leak current. UNC80 is essential for NALCN sensitivity to extracellular calcium.
Domains: UNC80 (PF15778)

Associated metabolites:
Neurotensin

Gene Ontology:
Biological process: cation homeostasis; ion transmembrane transport
Cellular component: plasma membrane; cation channel complex; axon
Molecular function: cation channel activity

References:
PMID 14702039, PMID 15815621, PMID 15489334, PMID 11347906, PMID 12168954, PMID 26545877, PMID 26708751, PMID 26708753